3-devinyl-3-(1-hydroxyethyl)chlorophyllide a (cpd41707) in ModelSEED biochemistry

formula C35H35MgN4O6, charge -1; SMILES CCC1=C(C)C2=[N+]3C1=Cc1c(C)c4c5[n]1[Mg-2]31[n]3c(c(C)c(C(C)O)c3=C2)=CC2=[N+]1C(=C5C(C(=O)OC)C4=O)[C@@H](CCC(=O)[O-])[C@@H]2C; InChIKey BDOHELYIBBFKNU-RRPTWAOSSA-M

Synonyms: 3-hydroxyethylchlorophyllide a(2-); {3-[(3S,4S)-14-ethyl-9-(1-hydroxyethyl)-21-(methoxycarbonyl)-4,8,13,18-tetramethyl-20-oxophorbin-3-yl-kappa(4)N(23),N(24),N(25),N(26)]propanoato(4-)}magnesate(2-)

ChEBI 90792

Formed in:
- NADH + H+ + 3-acetyl-3-devinylchlorophyllide a => NAD + 3-devinyl-3-(1-hydroxyethyl)chlorophyllide a (rxn52686)
- ADP + Phosphate + 3-deacetyl-3-(1-hydroxyethyl)bacteriochlorophyllide a + 2 oxidized [2Fe-2S]-[ferredoxin] <=> H2O + ATP + H+ + 3-devinyl-3-(1-hydroxyethyl)chlorophyllide a + 2 reduced [2Fe-2S]-[ferredoxin] (rxn52724)
Consumed in:
- 3-devinyl-3-(1-hydroxyethyl)chlorophyllide a => H2O + chlorophyllide a (rxn48951)